Data on one enzyme class from the literature (BRENDA)
Reaction: Hydroxypyruvate = glycolaldehyde + CO2
Substrates and products in Bos taurus: Hydroxypyruvate -> Glycolaldehyde + CO2 (product: i.e. hydroxyacetaldehyde) [Hedrick 1964]
Metals and ions in Bos taurus: Co2+ (metal ion required, Co2+ is most effective) [Hedrick 1964]; Mg2+ (can replace Co2+ in activation) [Hedrick 1964]; Mn2+ (can replace Co2+ in activation) [Hedrick 1964]; Ni2+ (can replace Co2+ in activation) [Hedrick 1964]
Activators (+) in Bos taurus: 4-aminobutanoate (activates) [Hedrick 1964]; D-Glu (activates) [Hedrick 1964]; ethanolamine (activates) [Hedrick 1964]; galactosamine (activates) [Hedrick 1964]; glucosamine (activates) [Hedrick 1964]; glutathione (activates) [Hedrick 1964]; L-Asp (activates) [Hedrick 1964]; L-Gln (activates) [Hedrick 1964]; L-Glu (activates) [Hedrick 1964]; L-Lys (activates) [Hedrick 1964]; L-Ser (activates) [Hedrick 1964]
Specific activity in Bos taurus: 0.083 µmol/min/mg [Hedrick 1964]
Source tissue in Bos taurus: brain [Hedrick 1964]; heart [Hedrick 1964]; kidney [Hedrick 1964]; liver [Hedrick 1964]
pH optimum in Bos taurus: 6-7.4 [Hedrick 1964]
Substrates and products in Rattus norvegicus: Hydroxypyruvate -> Glycolaldehyde + CO2 (product: i.e. hydroxyacetaldehyde) [Hedrick 1964, Rofe 1986]
Localisation in Rattus norvegicus: cytosol (25% of the enzyme activity) [Rofe 1986]; mitochondrion (75% of the enzyme activity) [Rofe 1986]
Source tissue in Rattus norvegicus: brain [Hedrick 1964]; heart [Hedrick 1964]; kidney [Hedrick 1964]; liver [Hedrick 1964]; hepatocyte [Rofe 1986]
Stability in Rattus norvegicus: unaffected by detergents [Rofe 1986]; unaffected by freezing and thawing [Rofe 1986]
Substrates and products in Oryctolagus cuniculus: Hydroxypyruvate -> Glycolaldehyde + CO2 (product: i.e. hydroxyacetaldehyde) [Hedrick 1964]
Source tissue in Oryctolagus cuniculus: brain [Hedrick 1964]; kidney [Hedrick 1964]; liver [Hedrick 1964]
Substrates and products in Canis lupus familiaris: Hydroxypyruvate -> Glycolaldehyde + CO2 (product: i.e. hydroxyacetaldehyde) [Hedrick 1964]
Source tissue in Canis lupus familiaris: kidney [Hedrick 1964]; liver [Hedrick 1964]
Substrates and products in Sus scrofa: Hydroxypyruvate -> Glycolaldehyde + CO2 (product: i.e. hydroxyacetaldehyde) [Hedrick 1964]
Source tissue in Sus scrofa: kidney [Hedrick 1964]

Enzyme: EC 4.1.1.40: hydroxypyruvate decarboxylase.
Class: Lyases > Carbon-carbon lyases > Carboxy-lyases
Synonyms: Decarboxylase, hydroxypyruvate
KEGG pathways: Glyoxylate and dicarboxylate metabolism
Protein in Bos taurus: studied in [Hedrick 1964]
Protein in Rattus norvegicus: studied in [Hedrick 1964, Rofe 1986]
Protein in Oryctolagus cuniculus: studied in [Hedrick 1964]
Protein in Canis lupus familiaris: studied in [Hedrick 1964]
Protein in Sus scrofa: studied in [Hedrick 1964]

References:
[Hedrick 1964] Hedrick, J.L.; Sallach, H.J. Nonoxidative decarboxylation of hydroxypyruvate in mammalian systems (1964), Arch. Biochem. Biophys., 105, 261-269.
[Rofe 1986] Rofe, A.M.; James, H.M.; Bais, R.; Conyers, R.A.J. Hepatic oxalate production: the role of hydroxypyruvate (1986), Biochem. Med. Metab. Biol., 36, 141-150.